Organism: Mus musculus

Receptors in cell-cell communication lists:
- Robo1 (Roundabout homolog 1): listed by Baccin 2020, Cain 2020, CellChatDB v2, CellTalkDB, ConnectomeDB2025, LIANA mouse consensus, NicheNet v1, Skelly 2018; SLIT signalling; secreted signaling; inferred from the human pair; secreted ligand; curators' verdict: not expressed; PMID 10102268, 15768400, 25894826
- Robo2 (Roundabout homolog 2): listed by Baccin 2020, Cain 2020, CellChatDB v2, CellTalkDB, ConnectomeDB2025, LIANA mouse consensus, NicheNet v1, Skelly 2018; SLIT signalling; secreted signaling; inferred from the human pair; secreted ligand; curators' verdict: correct; PMID 10102268, 15768400, 25894826, 29317497
- Robo4 (Roundabout homolog 4): listed by Baccin 2020, Cain 2020, CellTalkDB, ConnectomeDB2025, LIANA mouse consensus, NicheNet v1, Skelly 2018; inferred from the human pair; secreted ligand; curators' verdict: correct; PMID 12941633, 19855388, 15894287
- Gpc1 (Glypican-1): listed by Baccin 2020, Cain 2020, ConnectomeDB2025, LIANA mouse consensus, NicheNet v1, Skelly 2018; inferred from the human pair; secreted ligand; curators' verdict: correct; PMID 10364234, 11375980
- Sdc1 (Syndecan-1): listed by Baccin 2020, Cain 2020, LIANA mouse consensus, NicheNet v1, Skelly 2018; secreted ligand; curators' verdict: irrelevant; PMID 10102268, 15130495
- Dcc (Netrin receptor DCC): listed by LIANA mouse consensus, NicheNet v1, Skelly 2018; predicted
- Plxna1 (Plexin-A1): listed by CellTalkDB, ConnectomeDB2025, LIANA mouse consensus; inferred from the human pair; PMID 25485759
- App (Amyloid-beta precursor protein): listed by ConnectomeDB2025, LIANA mouse consensus; PMID 28785723
- Robo3 (Roundabout homolog 3): listed by CellTalkDB, NicheNet v1; predicted; PMID 22912413
- Abcc6 (ATP-binding cassette sub-family C member 6): listed by Cain 2020
- Lrp1 (Prolow-density lipoprotein receptor-related protein 1): listed by ConnectomeDB2025; inferred from the human pair; PMID 36028175
- Ptch1 (Protein patched homolog 1): listed by NicheNet v1; predicted

Ligand: Slit2
Protein name: Slit homolog 2 protein